MNXR168751: reaction in the MetaNetX namespace

Reaction: 2 malonyl-CoA (MNXM1106093) + 2 H(+) (MNXM1) + 3-hydroxytetradecanoyl-CoA (MNXM4927) = 2 CO2 (MNXM13) + 4-hydroxy-6-(2-hydroxytridecyl)-pyran-2-one (MNXM146957) + 3 CoA (MNXM727276)
Mass and charge balanced.
Compounds:
- malonyl-CoA (MNXM1106093; chebi:57384), C24H33N7O19P3S, charge -5, SMILES CC(C)(COP(=O)([O-])OP(=O)([O-])OC[C@H]1O[C@@H](N2C=NC3=C2N=CN=C3N)[C@H](O)[C@@H]1OP(=O)([O-])[O-])[C@@H](O)C(=O)NCCC(=O)NCCSC(=O)CC(=O)[O-]
- H(+) (MNXM1; mnx:PROTON), H, charge 1, SMILES [H+]
- 3-hydroxytetradecanoyl-CoA (MNXM4927; chebi:84198), C35H58N7O18P3S, charge -4, SMILES CCCCCCCCCCCC(O)CC(=O)SCCNC(=O)CCNC(=O)[C@H](O)C(C)(C)COP(=O)([O-])OP(=O)([O-])OC[C@H]1O[C@@H](N2C=NC3=C2N=CN=C3N)[C@H](O)[C@@H]1OP(=O)([O-])[O-]
- CO2 (MNXM13; chebi:16526), CO2, charge 0, SMILES O=C=O
- 4-hydroxy-6-(2-hydroxytridecyl)-pyran-2-one (MNXM146957; chebi:85474), C18H30O4, charge 0, SMILES CCCCCCCCCCCC(O)CC1=CC(O)=CC(=O)O1
- CoA (MNXM727276; chebi:57287), C21H32N7O16P3S, charge -4, SMILES CC(C)(COP(=O)([O-])OP(=O)([O-])OC[C@H]1O[C@@H](N2C=NC3=C2N=CN=C3N)[C@H](O)[C@@H]1OP(=O)([O-])[O-])[C@@H](O)C(=O)NCCC(=O)NCCS

The same reaction in each source database:
- Rhea 45856: 3-hydroxytetradecanoyl-CoA + 2 malonyl-CoA + 2 H(+) = 4-hydroxy-6-(2-hydroxytridecyl)-pyran-2-one + 2 CO2 + 3 CoA
